Metabolic pathways involved in biosynthesis of carotenoids via DOXP route with related genes of tomato
Molecular breeding of a novel orange-brown tomato fruit with enhanced beta-carotene and chlorophyll accumulation. Ranjith Kumar Manoharan, et al. Hereditas. 2017;154:1. PMC5226094, F1

Metabolic pathways involved in biosynthesis of carotenoids via DOXP route with related genes of tomato. The enzymes involved in the carotenoid synthesis are: DOXP reductoisomerase (DXR), hydroxymethylbutenyl diphosphate synthase (HDS), hydroxymethylbutenyl diphosphate reductase (HDR), geranylgeranyl pyrophosphate synthase (GGPPS), phytoene synthase (PSY), phytoene desaturase (PDS), z-carotene desaturase (ZDS), carotene isomerase (CRTISO), lycopene ε cyclase (LCYE), lycopene β cyclase (LCYB), β-carotene hydroxylase (CHYB), cytochrome P450-type monooxygenase 97C (CYP97C), zeaxanthin epoxidase (ZEP), geranylgeranyl oxidase (GGRS), chlorophyll synthase (CHL). The carotenoids measured by HPLC are denoted in red color. Dotted rectangle denote carotenoid pathway, genes analyzed in this work are colored in green and regulatory gene SGR is colored in blue

Automatic matches of the figure's words to Homo sapiens gene names (unchecked): CHRDL1, GATA3, PPP4R3B, SLC26A4
